EC 3.4.17.23, angiotensin-converting enzyme 2 (SABIO-RK enzyme)
Other names: ACE-2; ACE2; hACE2; angiotensin converting enzyme 2; angiotensin converting enzyme-2; Tmem27
Class: Hydrolases > Acting on peptide bonds (peptide hydrolases) > Metallocarboxypeptidases

Reactions measured:
- H2O + Angiotensin II <-> L-Phenylalanine + Angiotensin-(1-7)
- H2O + (7-Methoxycoumarin-4-yl)acetyl-Ala-Pro-Lys-(2,4-dinitrophenyl) <-> N6-(2,4-Dinitrophenyl)-L-Lys + (7-Methoxycoumarin-4-yl)acetyl-Ala-Pro
- H2O + Angiotensin I <-> L-Leucine + Angiotensin-(1-9)
- H2O + Apelin-13 <-> L-Phenylalanine + Gln-Arg-Pro-Arg-Leu-Ser-His-Lys-Gly-Pro-Met-Pro
- H2O + des-Arg9-bradykinin <-> L-Phenylalanine + Arg-Pro-Pro-Gly-Phe-Ser-Pro
- H2O + Lys-des-Arg9-bradykinin <-> L-Phenylalanine + Lys-Arg-Pro-Pro-Gly-Phe-Ser-Pro
- H2O + beta-Casomorphin <-> L-Isoleucine + Tyr-Pro-Phe-Val-Glu-Pro
- H2O + Dynorphin A (1-13) <-> L-Lysine + Tyr-Gly-Gly-Phe-Leu-Arg-Arg-Ile-Arg-Pro-Lys-Leu
- H2O + Neurotensin (1-8) <-> L-Arginine + pyroGlu-Leu-Tyr-Glu-Asn-Lys-Pro
- ACE2 + Spike glycoprotein <-> Spike glycoprotein-ACE2 complex
- ACE2 + Spike glycoprotein RBD-SD1 <-> Spike glycoprotein RBD-SD1-ACE2 complex
- hACE2 + SARS-CoV-2 pseudovirus <-> hACE2 + SARS-CoV-2 pseudovirus
- hACE2 + SARS-CoV pseudovirus <-> hACE2 + SARS-CoV pseudovirus
- hDPP4 + MERS-CoV pseudovirus <-> hDPP4 + MERS-CoV pseudovirus